Enzyme: MAP2K1
Organism: Homo sapiens
Modification: phosphorylation
Protein name: Dual specificity mitogen-activated protein kinase kinase 1

Substrates and sites (the sources may list a subunit or partner of the modifying enzyme):
- ARRB2: Thr382 [SIGNOR; PMID 28169830]
- CASP9: Thr125 [HPRD, KEA, PhosphoSite, SIGNOR, phosphoELM; PMID 12792650, 18669648]
- CTTN: Ser368 [KEA; PMID 10537323, 15144186, 15302935, 17081983]; Ser381 [KEA; PMID 10537323, 15302935, 17081983]; Ser405 [KEA; PMID 10537323, 15144186, 15302935, 17081983]; Ser418 [KEA; PMID 10537323, 15302935, 17081983]
- DUSP1: Ser364 [KEA; PMID 10617468]
- GSK3B: Tyr216 [HPRD, KEA, PhosphoNetworks, PhosphoSite, SIGNOR, phosphoELM; PMID 15020233, 16964243, 17081983, 17192257, 8382613]
- HSF1: Ser241 [SIGNOR; PMID 35080342]; Ser326 [PhosphoSite, REACH, SIGNOR, Sparser; PMID 25679764, 35080342]; Ser344 [SIGNOR; PMID 35080342]; Ser363 [SIGNOR; PMID 35080342]
- HSPB8: Ser27 [KEA; PMID 11342557]; Thr87 [KEA; PMID 11342557]
- IRS1: Ser307 [SIGNOR; PMID 11160134]
- KRT8: Ser74 [KEA, PhosphoSite; PMID 11781324, 11788583, 15972820, 9211903]; Ser102 [HPRD, PhosphoSite, phosphoELM]
- MACC1: Tyr673 [PhosphoSite]; Tyr695 [PhosphoSite]; Tyr793 [PhosphoSite]
- MAP2K1: Ser304 [HPRD, KEA, SIGNOR; PMID 8226933]
- MAPK1: Thr185 [BEL-Large-Corpus, HPRD, KEA, NCI-PID, PhosphoNetworks, PhosphoSite, REACH, SIGNOR, Sparser, dbPTM, phosphoELM; PMID 11971971, 1378617, 15935618, 1712480, 17192257, 91184134, 9166761, 10567369, 10746662, 10777511, 10995751, 10998418, 11118451, 11136732, 11319218, 11337027, 11704645, 11948414, 11986622, 12048245, 12082107, 12750173, 12876277, 12920017, 12925710, 12932319, 12952943, 1330321, 1381507, 14743221, 15212693, 15342917, 15466214, 15811950, 15851026, 16135787, 17272394, 17563371, 17569879, 18799465, 19219045, 19541618, 19933846, 21506533, 29175850, 7559390, 7898932, 7992057, 8223433, 8226933, 8248196, 8376945, 9032297, 9148935, 9447970, 9560161, 9694850, 9731057, 9765155, 17081983, 17389395, 18669648, 18691976, 19369195, 19690332]; Tyr187 [HPRD, KEA, NCI-PID, PhosphoNetworks, PhosphoSite, REACH, RLIMS-P, SIGNOR, Sparser, dbPTM, phosphoELM; PMID 16153436, 16497976, 17016520, 17389395, 18452278, 18578522, 18669648, 18691976, 18707149, 19415658, 19651622, 19901323, 20068231, 11971971, 1378617, 15592455, 15935618, 15972258, 16094384, 17192257, 91184134, 10567369, 10746662, 10777511, 10995751, 10998418, 11118451, 11136732, 11319218, 11337027, 11704645, 11948414, 11986622, 12048245, 12082107, 12750173, 12876277, 12920017, 12925710, 12932319, 12952943, 1330321, 1381507, 14743221, 15342917, 15466214, 15811950, 15851026, 16135787, 17272394, 17563371, 17569879, 18799465, 19541618, 19933846, 21506533, 29175850, 7559390, 7898932, 7992057, 8223433, 8226933, 8248196, 8376945, 9032297, 9148935, 9447970, 9560161, 9694850, 9731057, 9765155, 15951569, 17081983, 18083107, 19053285, 19369195, 19494114, 19534553, 19690332]
- MAPK3: Thr202 [BEL-Large-Corpus, HPRD, KEA, NCI-PID, PhosphoNetworks, PhosphoSite, Reactome, SIGNOR, dbPTM, phosphoELM; PMID 11971971, 15466476, 17192257, 7687743, 8626767, 93330262, 10567369, 10746662, 10995751, 11118451, 11136732, 11319218, 11704645, 11948414, 11986622, 12048245, 12750173, 12920017, 12925710, 12932319, 1330321, 1381507, 15212693, 15342917, 15466214, 15811950, 15851026, 16135787, 17272394, 17563371, 17569879, 18799465, 19541618, 19933846, 7559390, 7898932, 7992057, 8223433, 8226933, 8248196, 8376945, 9447970, 9560161, 9677429, 9694850, 9731057, 17081983, 17389395, 18669648, 18691976, 19369195, 19690332]; Tyr204 [BEL-Large-Corpus, HPRD, KEA, NCI-PID, PhosphoNetworks, PhosphoSite, REACH, Reactome, SIGNOR, dbPTM, phosphoELM; PMID 11971971, 15466476, 16464493, 17081983, 17192257, 7687743, 7867743, 8626767, 10567369, 10746662, 10995751, 11118451, 11136732, 11319218, 11704645, 11948414, 11986622, 12048245, 12750173, 12920017, 12925710, 12932319, 1330321, 1381507, 15212693, 15342917, 15466214, 15811950, 15851026, 16135787, 17272394, 17563371, 17569879, 18799465, 19541618, 19933846, 26987942, 7559390, 7898932, 7992057, 8223433, 8226933, 8248196, 8376945, 9447970, 9560161, 9677429, 9694850, 9731057, 15951569, 17389395, 18083107, 18669648, 18691976, 18983981, 19369195, 19494114, 19534553, 19690332]; Thr207 [PhosphoSite]; Tyr210 [PhosphoSite]
- PARVA: Ser4 [HPRD, KEA; PMID 15353548, 18691976, 19651622, 20068231]; Ser8 [HPRD, KEA; PMID 15353548, 18691976, 19651622, 20068231]; Ser14 [HPRD, KEA; PMID 15353548, 18669648, 19651622, 20166139]; Thr16 [HPRD, KEA; PMID 15353548, 18669648, 19651622]; Ser19 [HPRD, KEA; PMID 15353548, 18669648, 19651622, 19664995, 20166139]
- PGR: Ser294 [PhosphoSite]
- PLCB1: Ser982 [KEA; PMID 11287604]
- RAF1: Ser338 [HPRD, PhosphoSite, SIGNOR, Sparser, phosphoELM; PMID 23360980]
- RPS6KA4: Ser196 [HPRD, KEA, PhosphoSite, phosphoELM; PMID 10806207]; Ser343 [HPRD, KEA, PhosphoSite, phosphoELM; PMID 10806207, 18691976, 19651622, 20068231]; Ser347 [HPRD, KEA, PhosphoSite, phosphoELM; PMID 10806207, 16964243, 18691976, 19651622, 20068231]; Ser360 [HPRD, KEA, PhosphoSite, phosphoELM; PMID 10806207]; Thr562 [HPRD, KEA; PMID 10806207]; Thr568 [HPRD, KEA, PhosphoSite, phosphoELM; PMID 10806207]
- SMAD2: Thr8 [KEA; PMID 11027280, 12193595, 17081983]; Thr220 [KEA; PMID 10197981, 11027280]; Ser245 [KEA; PMID 10197981, 11027280]; Ser250 [KEA; PMID 10197981, 11027280]; Ser255 [KEA; PMID 11027280]
- SPIB: Thr56 [KEA; PMID 8632909]
- TAL1: Ser122 [HPRD, KEA, PhosphoSite, SIGNOR, phosphoELM; PMID 8423803, 11904294]
- TARDBP: Thr153 [PhosphoSite]; Tyr155 [PhosphoSite]
- TET2: Ser1107 [SIGNOR; PMID 38461173]
- UBTF: Thr117 [KEA; PMID 11741541]; Thr201 [KEA; PMID 11741541]
- ZFYVE28: Ser586 [dbPTM; PMID 19460345]; Thr870 [dbPTM; PMID 19460345]